FBLN5
Type: protein
Organism: Homo sapiens
Identifier: Q9UBX5
Protein name: Fibulin-5

Curated causal relations that act on it:
- FBN1 (Fibrillin-1) down-regulates the activity of FBLN5 by binding.
  Evidence (PMID 19570982; Homo sapiens): Fibulin-4 and -5 are extracellular glycoproteins with essential non-compensatory roles in elastic fiber assembly. We have determined how they interact with tropoelastin, lysyl oxidase, and fibrillin-1, thereby revealing how they differentially regulate assembly. Both fibulins differentially bound N-terminal fibrillin-1, which strongly inhibited their binding to lysyl oxidase and tropoelastin.